Reaction: NADH (MNXM10) + 2 H(+) (MNXM1) + abieta-7,13-dien-18-oate (MNXM733987) = abieta-7,13-dien-18-al (MNXM490943) + NAD(+) (MNXM8) + H2O (WATER)
Mass and charge balanced.
Compounds:
- NADH (MNXM10; chebi:57945), C21H27N7O14P2, charge -2, SMILES NC(=O)C1=CN([C@@H]2O[C@H](COP(=O)([O-])OP(=O)([O-])OC[C@H]3O[C@@H](N4C=NC5=C4N=CN=C5N)[C@H](O)[C@@H]3O)[C@@H](O)[C@H]2O)C=CC1
- H(+) (MNXM1; mnx:PROTON), H, charge 1, SMILES [H+]
- abieta-7,13-dien-18-oate (MNXM733987; chebi:35680), C20H29O2, charge -1, SMILES CC(C)C1=CC2=CC[C@@H]3[C@](C)(CCC[C@@]3(C)C(=O)[O-])[C@H]2CC1
- abieta-7,13-dien-18-al (MNXM490943; chebi:29509), C20H30O, charge 0, SMILES CC(C)C1=CC2=CC[C@@H]3[C@](C)(CCC[C@@]3(C)C=O)[C@H]2CC1
- NAD(+) (MNXM8; chebi:57540), C21H26N7O14P2, charge -1, SMILES NC(=O)C1=CC=C[N+]([C@@H]2O[C@H](COP(=O)([O-])OP(=O)([O-])OC[C@H]3O[C@@H](N4C=NC5=C4N=CN=C5N)[C@H](O)[C@@H]3O)[C@@H](O)[C@H]2O)=C1
- H2O (WATER; mnx:WATER), H2O, charge 0, SMILES [H]O[H]

The same reaction in each source database:
- KEGG: Abietal + H2O + NAD+ <=> Abietate + NADH + 2 H+
- MetaCyc: abieta-7,13-diene-18-al + H2O + NAD+ => abieta-7,13-diene-18-oate + NADH + 2 H+
- Rhea: abieta-7,13-dien-18-al + NAD(+) + H2O = abieta-7,13-dien-18-oate + NADH + 2 H(+)
- ModelSEED: H2O + NAD + Abietal = NADH + 2 H+ + Abietate

Names: abietadienal:NAD+ oxidoreductase; Abietadienal:NAD+ oxidoreductase; abieta-7,13-dien-18-al dehydrogenase
EC numbers: 1.2.1.74 (abieta-7,13-dien-18-al dehydrogenase)
Source identifiers: KEGG R06357, MetaCyc RXN-10624, Rhea 26225, ModelSEED rxn39690
MetaNetX MNXR110177
